Causal activity model. Organism: Mus musculus.

1. activity of Borcs5 [PMID 38600167]
   is causally upstream of or within step 2 (mRNA transport) [PMID 38600167]

2. mRNA transport
   occurs in: lysosome [PMID 38600167]

3. activity of Borcs5 [PMID 38600167]
   is causally upstream of or within step 4 (mitochondrion organization) [PMID 38600167]

4. mitochondrion organization
   occurs in: axon [PMID 38600167]

5. activity of Borcs5 [PMID 38600167]
   is causally upstream of or within axon development [PMID 38600167]

Gene products: Borcs5

Model: Borcs5 mouse PMID:38600167